Tfeb: innate immunity interactions
Curated in InnateDB. Organism: Mus musculus.

Foxo1 interacts with Tfeb (physical association; Tfeb dna). chromatin immunoprecipitation assay, fibroblast, embryonic fibroblast cell line, PMID 27777789
Tfeb physically interacts with Cdh1 (physical interaction; Cdh1 dna). chromatin immunoprecipitation assays, fibroblast, PMID 15994295